Decrease, Cardiac contractility leads to Decrease Left Ventricular function
Key event relationship 3176, AOP-Wiki
Upstream event: Decrease, Cardiac contractility
Downstream event: Decrease Left Ventricular function

Part of:
- Mitochondrial complexes inhibition leading to left ventricular function decrease via increased myocardial oxidative stress (AOP 479)
- Mitochondrial complexes inhibition leading to heart failure via decreased ATP production (AOP 480)